PODNL1 (Homo sapiens): relations recorded in Comparative Toxicogenomics Database
Pathway Commons computed the links between genes from records about chemicals. Many just mean that two genes share a chemical or a treatment in the cited papers.

PODNL1 has its expression controlled by TGFB1 [PMID 30165855].
PODNL1 is affected by 17beta-estradiol [PMID 30165855]; Dasatinib [PMID 20579391]; Lactic Acid [PMID 30851411]; Licochalcone B [PMID 33647349]; Resveratrol [PMID 23557933]; atrazine [PMID 22378314]; benzo[a]pyrene [PMID 27901495]; deoxynivalenol [PMID 31863870, 35307453]; ethylparaben [PMID 37690743]; propanal [PMID 26079696]; sodium arsenite [PMID 34032870]; valproic acid [PMID 29154799].